DAP pathway for lysine biosynthesis
Endosymbiosis in trypanosomatids: the genomic cooperation between bacterium and host in the synthesis of essential amino acids is heavily influenced by multiple horizontal gene transfers. João MP Alves, et al. BMC Evol Biol. 2013;13:190-190. PMC3846528, F1

DAP pathway for lysine biosynthesis. Enzymes surrounded by a thick gray box were shown to be horizontally transferred from Bacteria (see main text). Metabolites – I: L-aspartate; II: 4-aspartyl-phosphate; III: aspartate 4-semialdehyde; IV: 2,3-dihydrodipicolinate; V: 2,3,4,5-tetrahydrodipicolinate; VI: N-succinyl-L-2-amino-6-oxopimelate; VII: N-succinyl-LL-2,6-diaminopimelate; VIII: LL-2,6-diaminopimelate; IX: meso-2,6-diaminopimelate; X: lysine. Enzymes – 2.7.2.4: aspartate kinase; 1.2.1.11: aspartate-semialdehyde dehydrogenase; 4.2.1.52: dihydrodipicolinate synthase; 1.3.1.26: dihydrodipicolinate reductase; 2.3.1.117: tetrahydrodipicolinate succinyltransferase; 2.6.1.17: succinyldiaminopimelate transaminase; 3.5.1.18: succinyldiaminopimelate desuccinylase; 5.1.1.7: diaminopimelate epimerase; 4.1.1.20: diaminopimelate decarboxylase. SHT: symbiont-harboring trypanosomatid; RT: regular trypanosomatid; TPE: trypanosomatid proteobacterial endosymbiont.
